Complex: CAND1-CUL4A-RBX1 complex
Species: Homo sapiens
Database: CORUM
Description: Binding of Cand1 to cullins inhibits the formation of E3 protein-ubiquitin ligases.
Functions: SCF complex assembly; negative regulation of ubiquitin-protein transferase activity
Purification: anti tag coimmunoprecipitation
Reference: PMID 12609982

Subunits (3):
- CAND1 (cullin associated and neddylation dissociated 1): Cullin-associated NEDD8-dissociated protein 1
- CUL4A (cullin 4A): Cullin-4A
- RBX1 (ring-box 1): E3 ubiquitin-protein ligase RBX1
